iECOK1_1307: Membrane Lipid Metabolism
Organism: Escherichia coli IHE3034
52 reactions and 15 genes.

- Butanoyl-CoA + FAD <-> Crotonoyl-CoA + FADH2 in the cytosol. Acyl-CoA dehydrogenase (butanoyl-CoA) (EC 1.3.99.3, 1.3.8.1, 1.3.99.-, 1.3.3.6, 1.3.8.7), encoded by fadE [ECOK1_0244]. Rhea 24006, 30733; KEGG R01175; MetaNetX MNXR95302.
- (S)-3-Hydroxybutanoyl-CoA <-> Crotonoyl-CoA + H2O in the cytosol. 3-hydroxyacyl-CoA dehydratase (3-hydroxybutanoyl-CoA) (EC 4.2.1.150, 4.2.1.17, 4.2.1.55), encoded by fadB [ECOK1_4315] or fadJ [ECOK1_2622]. Rhea 26559, 26558; KEGG R03026; MetaNetX MNXR97883.
- FAD + Hexanoyl-CoA (n-C6:0CoA) <-> FADH2 + Trans-Hex-2-enoyl-CoA in the cytosol. Acyl-CoA dehydrogenase (hexanoyl-CoA) (EC 1.3.99.3), encoded by fadE [ECOK1_0244]. MetaNetX MNXR95303.
- (S)-3-Hydroxyhexanoyl-CoA <-> H2O + Trans-Hex-2-enoyl-CoA in the cytosol. 3-hydroxyacyl-CoA dehydratase (3-hydroxyhexanoyl-CoA) (EC 4.2.1.17, 4.2.1.74), encoded by fadB [ECOK1_4315] or fadJ [ECOK1_2622]. Rhea 30548, 30547; KEGG R04749; MetaNetX MNXR97886.
- FAD + Octanoyl-CoA (n-C8:0CoA) <-> FADH2 + Trans-Oct-2-enoyl-CoA in the cytosol. Acyl-CoA dehydrogenase (octanoyl-CoA) (EC 1.3.99.3, 1.3.99.-, 1.3.3.6, 1.3.8.8, 1.3.8.7), encoded by fadE [ECOK1_0244]. Rhea 48182, 30945; KEGG R03777; MetaNetX MNXR95304.
- (S)-3-Hydroxyoctanoyl-CoA <-> H2O + Trans-Oct-2-enoyl-CoA in the cytosol. 3-hydroxyacyl-CoA dehydratase (3-hydroxyoctanoyl-CoA) (EC 4.2.1.17, 4.2.1.74), encoded by fadB [ECOK1_4315] or fadJ [ECOK1_2622]. Rhea 31202, 31200; KEGG R04746; MetaNetX MNXR97888.
- Decanoyl-CoA (n-C10:0CoA) + FAD <-> Trans-Dec-2-enoyl-CoA + FADH2 in the cytosol. Acyl-CoA dehydrogenase (decanoyl-CoA) (EC 1.3.99.3), encoded by fadE [ECOK1_0244]. MetaNetX MNXR95298.
- (S)-3-Hydroxydecanoyl-CoA <-> Trans-Dec-2-enoyl-CoA + H2O in the cytosol. 3-hydroxyacyl-CoA dehydratase (3-hydroxydecanoyl-CoA) (EC 4.2.1.17, 4.2.1.74), encoded by fadB [ECOK1_4315] or fadJ [ECOK1_2622]. Rhea 31193, 31191; KEGG R04744; MetaNetX MNXR97889.
- Dodecanoyl-CoA (n-C12:0CoA) + FAD <-> Trans-Dodec-2-enoyl-CoA + FADH2 in the cytosol. Acyl-CoA dehydrogenase (dodecanoyl-CoA) (EC 1.3.99.3, 1.3.99.-, 1.3.3.6, 1.3.8.8, 1.3.8.7), encoded by fadE [ECOK1_0244]. Rhea 47298, 47296; KEGG R03857; MetaNetX MNXR95299.
- (S)-3-Hydroxydodecanoyl-CoA <-> Trans-Dodec-2-enoyl-CoA + H2O in the cytosol. 3-hydroxyacyl-CoA dehydratase (3-hydroxydodecanoyl-CoA) (EC 4.2.1.17, 4.2.1.74), encoded by fadB [ECOK1_4315] or fadJ [ECOK1_2622]. Rhea 31078, 31075; KEGG R04170; MetaNetX MNXR97890.
- FAD + Tetradecanoyl-CoA (n-C14:0CoA) <-> FADH2 + Trans-Tetradec-2-enoyl-CoA in the cytosol. Acyl-CoA dehydrogenase (tetradecanoyl-CoA) (EC 1.3.99.3, 1.3.8.9, 1.3.99.-, 1.3.3.6, 1.3.8.8, 1.3.8.7), encoded by fadE [ECOK1_0244]. Rhea 28361, 28358; KEGG R03990; MetaNetX MNXR95300.
- Tetradecenoyl-CoA (n-C14:1CoA) <-> Trans-Tetradec-2-enoyl-CoA in the cytosol. 3-cis-2-trans-enoyl-CoA isomerase (EC 5.3.3.8), encoded by fadB [ECOK1_4315]. MetaNetX MNXR96940.
- (S)-3-Hydroxytetradecanoyl-CoA <-> H2O + Trans-Tetradec-2-enoyl-CoA in the cytosol. 3-hydroxyacyl-CoA dehydratase (3-hydroxytetradecanoyl-CoA) (EC 4.2.1.17, 4.2.1.74), encoded by fadB [ECOK1_4315] or fadJ [ECOK1_2622]. Rhea 31173, 31171; KEGG R04740; MetaNetX MNXR97891.
- FAD + Stearoyl-CoA (n-C18:0CoA) <-> FADH2 + Trans-Octadec-2-enoyl-CoA in the cytosol. Acyl-CoA dehydrogenase (octadecanoyl-CoA), encoded by fadE [ECOK1_0244]. Rhea 40846, 47240; MetaNetX MNXR95317.
- Octadecenoyl-CoA (n-C18:1CoA) <-> Trans-Octadec-2-enoyl-CoA in the cytosol. 3-cis-2-trans-enoyl-CoA isomerase (EC 5.3.3.8), encoded by fadB [ECOK1_4315]. MetaNetX MNXR96942.
- (S)-3-Hydroxyoctadecanoyl-CoA <-> H2O + Trans-Octadec-2-enoyl-CoA in the cytosol. 3-hydroxyacyl-CoA dehydratase (3-hydroxyoctadecanoyl-CoA) (EC 4.2.1.134, 4.2.1.17), encoded by fadB [ECOK1_4315] or fadJ [ECOK1_2622]. MetaNetX MNXR97893.
- Hexadecenoyl-CoA (n-C16:1CoA) <-> Trans-Hexadec-2-enoyl-CoA in the cytosol. 3-cis-2-trans-enoyl-CoA isomerase (EC 5.3.3.8), encoded by fadB [ECOK1_4315]. MetaNetX MNXR96941.
- FAD + Palmitoyl-CoA (n-C16:0CoA) <-> FADH2 + Trans-Hexadec-2-enoyl-CoA in the cytosol. Acyl-CoA dehydrogenase (hexadecanoyl-CoA) (EC 1.3.99.3, 1.3.8.9, 1.3.99.-, 1.3.3.6, 1.3.8.8, 1.3.8.7), encoded by fadE [ECOK1_0244]. Rhea 43449, 30748; KEGG R01279; MetaNetX MNXR95301.
- (S)-3-Hydroxyhexadecanoyl-CoA <-> H2O + Trans-Hexadec-2-enoyl-CoA in the cytosol. 3-hydroxyacyl-CoA dehydratase (3-hydroxyhexadecanoyl-CoA) (EC 4.2.1.17, 4.2.1.74), encoded by fadB [ECOK1_4315] or fadJ [ECOK1_2622]. Rhea 31163, 31166; KEGG R04738; MetaNetX MNXR97892.
- Octadecenoyl-CoA (n-C18:1CoA) -> Trans-Octadec-2-enoyl-CoA in the cytosol. 3-cis-2-trans-enoyl-CoA isomerase (EC 5.3.3.8), encoded by fadB [ECOK1_4315]. MetaNetX MNXR96942.
- Hexadecenoyl-CoA (n-C16:1CoA) -> Trans-Hexadec-2-enoyl-CoA in the cytosol. 3-cis-2-trans-enoyl-CoA isomerase (EC 5.3.3.8), encoded by fadB [ECOK1_4315]. MetaNetX MNXR96941.
- Tetradecenoyl-CoA (n-C14:1CoA) -> Trans-Tetradec-2-enoyl-CoA in the cytosol. 3-cis-2-trans-enoyl-CoA isomerase (EC 5.3.3.8), encoded by fadB [ECOK1_4315]. MetaNetX MNXR96940.
- 2 Acetyl-CoA <-> Acetoacetyl-CoA + CoA in the cytosol. Acetyl-CoA C-acetyltransferase (EC 2.3.1.9), encoded by ECOK1_2459 or fadI [ECOK1_2623] or fadA [ECOK1_4314]. Rhea 21038, 21037; KEGG R00238; MetaNetX MNXR95194.
- Acetoacetyl-CoA + H+ + NADH <-> (S)-3-Hydroxybutanoyl-CoA + NAD+ in the cytosol. 3-hydroxyacyl-CoA dehydrogenase (acetoacetyl-CoA) (EC 1.1.1.35), encoded by fadB [ECOK1_4315] or fadJ [ECOK1_2622]. Rhea 30801, 30802; KEGG R01975; MetaNetX MNXR100541.
- (S)-3-Hydroxybutanoyl-CoA + NAD+ -> Acetoacetyl-CoA + H+ + NADH in the cytosol. 3-hydroxyacyl-CoA dehydrogenase (acetoacetyl-CoA) (EC 1.1.1.35), encoded by fadB [ECOK1_4315] or fadJ [ECOK1_2622]. Rhea 30801, 30802; KEGG R01975; MetaNetX MNXR100541.
- Acetyl-CoA + Butanoyl-CoA <-> 3-Oxohexanoyl-CoA + CoA in the cytosol. Acetyl-CoA C-acyltransferase (butanoyl-CoA) (r) (EC 2.3.1.9, 2.3.1.16), encoded by fadI [ECOK1_2623] or fadA [ECOK1_4314]. Rhea 31114, 31113; KEGG R01177; MetaNetX MNXR95196.
- 3-Oxohexanoyl-CoA + H+ + NADH <-> (S)-3-Hydroxyhexanoyl-CoA + NAD+ in the cytosol. 3-hydroxyacyl-CoA dehydrogenase (3-oxohexanoyl-CoA) (EC 1.1.1.35, 1.1.1.211), encoded by fadB [ECOK1_4315] or fadJ [ECOK1_2622]. Rhea 31145, 31144; KEGG R04748; MetaNetX MNXR100543.
- (S)-3-Hydroxyhexanoyl-CoA + NAD+ -> 3-Oxohexanoyl-CoA + H+ + NADH in the cytosol. 3-hydroxyacyl-CoA dehydrogenase (3-oxohexanoyl-CoA) (EC 1.1.1.35, 1.1.1.211), encoded by fadB [ECOK1_4315] or fadJ [ECOK1_2622]. Rhea 31145, 31144; KEGG R04748; MetaNetX MNXR100543.
- Acetyl-CoA + Hexanoyl-CoA (n-C6:0CoA) <-> 3-Oxooctanoyl-CoA + CoA in the cytosol. Acetyl-CoA C-acyltransferase (hexanoyl-CoA) (r) (EC 2.3.1.9), encoded by fadI [ECOK1_2623] or fadA [ECOK1_4314]. MetaNetX MNXR95197.
- 3-Oxooctanoyl-CoA + H+ + NADH <-> (S)-3-Hydroxyoctanoyl-CoA + NAD+ in the cytosol. 3-hydroxyacyl-CoA dehydrogenase (3-oxooctanoyl-CoA) (EC 1.1.1.35, 1.1.1.211), encoded by fadB [ECOK1_4315] or fadJ [ECOK1_2622]. Rhea 31196, 31198; KEGG R04745; MetaNetX MNXR100544.
- (S)-3-Hydroxyoctanoyl-CoA + NAD+ -> 3-Oxooctanoyl-CoA + H+ + NADH in the cytosol. 3-hydroxyacyl-CoA dehydrogenase (3-oxooctanoyl-CoA) (EC 1.1.1.35, 1.1.1.211), encoded by fadJ [ECOK1_2622] or fadB [ECOK1_4315]. Rhea 31196, 31198; KEGG R04745; MetaNetX MNXR100544.
- Acetyl-CoA + Octanoyl-CoA (n-C8:0CoA) <-> 3-Oxodecanoyl-CoA + CoA in the cytosol. Acetyl-CoA C-acyltransferase (octanoyl-CoA) (r) (EC 2.3.1.9, 2.3.1.16), encoded by fadI [ECOK1_2623] or fadA [ECOK1_4314]. Rhea 31087, 31089; KEGG R03778; MetaNetX MNXR95198.
- 3-Oxodecanoyl-CoA + H+ + NADH <-> (S)-3-Hydroxydecanoyl-CoA + NAD+ in the cytosol. 3-hydroxyacyl-CoA dehydrogenase (3-oxodecanoyl-CoA) (EC 1.1.1.35, 1.1.1.211), encoded by fadB [ECOK1_4315] or fadJ [ECOK1_2622]. Rhea 31190, 31187; KEGG R04743; MetaNetX MNXR100545.
- (S)-3-Hydroxydecanoyl-CoA + NAD+ -> 3-Oxodecanoyl-CoA + H+ + NADH in the cytosol. 3-hydroxyacyl-CoA dehydrogenase (3-oxodecanoyl-CoA) (EC 1.1.1.35, 1.1.1.211), encoded by fadB [ECOK1_4315] or fadJ [ECOK1_2622]. Rhea 31190, 31187; KEGG R04743; MetaNetX MNXR100545.
- Acetyl-CoA + Decanoyl-CoA (n-C10:0CoA) <-> 3-Oxododecanoyl-CoA + CoA in the cytosol. Acetyl-CoA C-acyltransferase (decanoyl-CoA) (r) (EC 2.3.1.9), encoded by fadI [ECOK1_2623] or fadA [ECOK1_4314]. MetaNetX MNXR95199.
- 3-Oxododecanoyl-CoA + H+ + NADH <-> (S)-3-Hydroxydodecanoyl-CoA + NAD+ in the cytosol. 3-hydroxyacyl-CoA dehydrogenase (3-oxododecanoyl-CoA) (EC 1.1.1.35, 1.1.1.211), encoded by fadB [ECOK1_4315] or fadJ [ECOK1_2622]. Rhea 31182, 31181; KEGG R04741; MetaNetX MNXR100546.
- (S)-3-Hydroxydodecanoyl-CoA + NAD+ -> 3-Oxododecanoyl-CoA + H+ + NADH in the cytosol. 3-hydroxyacyl-CoA dehydrogenase (3-oxododecanoyl-CoA) (EC 1.1.1.35, 1.1.1.211), encoded by fadB [ECOK1_4315] or fadJ [ECOK1_2622]. Rhea 31182, 31181; KEGG R04741; MetaNetX MNXR100546.
- Acetyl-CoA + Dodecanoyl-CoA (n-C12:0CoA) <-> 3-Oxotetradecanoyl-CoA + CoA in the cytosol. Acetyl-CoA C-acyltransferase (dodecanoyl-CoA) (r) (EC 2.3.1.9, 2.3.1.16), encoded by fadI [ECOK1_2623] or fadA [ECOK1_4314]. Rhea 31093, 31094; KEGG R03858; MetaNetX MNXR95201.
- 3-Oxotetradecanoyl-CoA + H+ + NADH <-> (S)-3-Hydroxytetradecanoyl-CoA + NAD+ in the cytosol. 3-hydroxyacyl-CoA dehydrogenase (3-oxotetradecanoyl-CoA) (EC 1.1.1.35, 1.1.1.211), encoded by fadB [ECOK1_4315] or fadJ [ECOK1_2622]. Rhea 31169, 31167; KEGG R04739; MetaNetX MNXR100547.
- (S)-3-Hydroxytetradecanoyl-CoA + NAD+ -> 3-Oxotetradecanoyl-CoA + H+ + NADH in the cytosol. 3-hydroxyacyl-CoA dehydrogenase (3-oxotetradecanoyl-CoA) (EC 1.1.1.35, 1.1.1.211), encoded by fadB [ECOK1_4315] or fadJ [ECOK1_2622]. Rhea 31169, 31167; KEGG R04739; MetaNetX MNXR100547.
- Acetyl-CoA + Tetradecanoyl-CoA (n-C14:0CoA) <-> 3-Oxohexadecanoyl-CoA + CoA in the cytosol. Acetyl-CoA C-acyltransferase (tetradecanoyl-CoA) (r) (EC 2.3.1.9, 2.3.1.16, 2.3.1.155), encoded by fadI [ECOK1_2623] or fadA [ECOK1_4314]. Rhea 18163, 18164; KEGG R03991; MetaNetX MNXR95203.
- 3-Oxohexadecanoyl-CoA + H+ + NADH <-> (S)-3-Hydroxyhexadecanoyl-CoA + NAD+ in the cytosol. 3-hydroxyacyl-CoA dehydrogenase (3-oxohexadecanoyl-CoA) (EC 1.1.1.35, 1.1.1.211), encoded by fadB [ECOK1_4315] or fadJ [ECOK1_2622]. Rhea 31161, 31160; KEGG R04737; MetaNetX MNXR100548.
- (S)-3-Hydroxyhexadecanoyl-CoA + NAD+ -> 3-Oxohexadecanoyl-CoA + H+ + NADH in the cytosol. 3-hydroxyacyl-CoA dehydrogenase (3-oxohexadecanoyl-CoA) (EC 1.1.1.35, 1.1.1.211), encoded by fadB [ECOK1_4315] or fadJ [ECOK1_2622]. Rhea 31161, 31160; KEGG R04737; MetaNetX MNXR100548.
- 3-Oxooctadecanoyl-CoA + CoA <-> Acetyl-CoA + Palmitoyl-CoA (n-C16:0CoA) in the cytosol. Acetyl-CoA acyltransferase (hexadecanoyl-CoA), (r), encoded by fadI [ECOK1_2623] or fadA [ECOK1_4314]. Rhea 35282, 35280; MetaNetX MNXR95204.
- Acetyl-CoA + ATP + Bicarbonate -> ADP + H+ + Malonyl CoA + Phosphate in the cytosol. Acetyl-CoA carboxylase (EC 6.4.1.2), encoded by accA [ECOK1_0186] and accD [ECOK1_2549] and accB [ECOK1_3667] and accC [ECOK1_3668]. Rhea 11308, 11311; KEGG R00742; MetaNetX MNXR95219.
- Acyl carrier protein + Malonyl CoA <-> CoA + Malonyl-[acyl-carrier protein] in the cytosol. Malonyl-CoA-ACP transacylase (EC 2.3.1.85, 2.3.1.86, 2.3.1.0, 2.3.1.39, 2.3.1.-), encoded by acpP [ECOK1_1201] and fabD [ECOK1_1199]. KEGG R01626; MetaNetX MNXR101421.
- H+ + Malonyl-[acyl-carrier protein] -> Acetyl-ACP + CO2 in the cytosol. Malonyl-ACP decarboxylase (EC 4.1.1.87), encoded by fabB [ECOK1_2605]. KEGG R09482; MetaNetX MNXR101327.
- Acyl carrier protein + Acetyl-CoA <-> Acetyl-ACP + CoA in the cytosol. Acetyl-CoA ACP transacylase (EC 2.3.1.180, 2.3.1.85, 2.3.1.86, 2.3.1.179, 2.3.1.-, 2.3.1.38, 2.3.1.41), encoded by acpP [ECOK1_1201] and fabH [ECOK1_1198]. KEGG R01624; MetaNetX MNXR95376.
- Acetyl-ACP + H+ + Malonyl-[acyl-carrier protein] -> Acyl carrier protein + Acetoacetyl-ACP + CO2 in the cytosol. Beta-ketoacyl-ACP synthase (EC 2.3.1.180, 2.3.1.85, 2.3.1.86, 2.3.1.179, 2.3.1.-, 2.3.1.41), encoded by fabB [ECOK1_2605] or fabF [ECOK1_1202]. KEGG R04355; MetaNetX MNXR100912.
- Acetyl-CoA + H+ + Malonyl-[acyl-carrier protein] -> Acetoacetyl-ACP + CO2 + CoA in the cytosol. Beta-ketoacyl-ACP synthase (2) (EC 2.3.1.180), encoded by fabH [ECOK1_1198]. KEGG R10707; MetaNetX MNXR100913.
- 3-Oxooctadecanoyl-CoA + H+ + NADH <-> (S)-3-Hydroxyoctadecanoyl-CoA + NAD+ in the cytosol. 3-hydroxyacyl-CoA dehydrogenase (3-oxooctadecanoyl-CoA), peroxisomal (EC 1.1.1.35), encoded by fadB [ECOK1_4315] or fadJ [ECOK1_2622]. MetaNetX MNXR100549.
- (S)-3-Hydroxyoctadecanoyl-CoA + NAD+ -> 3-Oxooctadecanoyl-CoA + H+ + NADH in the cytosol. 3-hydroxyacyl-CoA dehydrogenase (3-oxooctadecanoyl-CoA) (EC 1.1.1.35), encoded by fadB [ECOK1_4315] or fadJ [ECOK1_2622]. MetaNetX MNXR100549.

Genes: ECOK1_2459, fadI, fadA, accA, accD, accB, accC, fadE, acpP, fabH, fadB, fadJ, fabD, fabB, fabF